potassium channel subfamily K member 5
KEGG ortholog K04916
Symbol: KCNK5, K2P5.1

Pathways:
* Taste transduction (map04742)
* Protein digestion and absorption (map04974)

Functional classification:
* KEGG Orthology (KO) > Brite Hierarchies > Protein families: signaling and cellular processes > Ion channels
* Ion channels > Voltage-gated cation channels > Potassium channel, two-pore domain (K2P)

Genes in model organisms:
* Homo sapiens (human): KCNK5
* Mus musculus (house mouse): Kcnk5
* Rattus norvegicus (rat): Kcnk5
* Danio rerio (zebrafish): kcnk5b, kcnk5a

Cross-references:
* GO: 0022841
* TC: 1.A.1.8.2

References:
* Wang S et al. TASK-2 channels contribute to pH sensitivity of retrotrapezoid nucleus chemoreceptor neurons. J Neurosci 33:16033-44 (2013) doi:10.1523/JNEUROSCI.2451-13.2013
